Automatic matches of the figure's words to Homo sapiens gene names (unchecked): DMD, OMD, CPD

Caption: Spearman’s correlation analysis between rumen Prevotella and phenological indicators, differential metabolites in rumen and plasma pathways of Hu sheep in LS and CON groups. Red and blue lines represent positive and negative correlations, respectively. The corresponding r- and P-value between two nodes are provided in Table S6. CON, chrysanthemum stalks replaced no peanut vines; LS, chrysanthemum stalks replaced 7.88% of peanut vines. BW = body weight; ADG = average daily gain; DMI = dry matter intake; DMD = dry matter digestibility; OMD = organic matter digestibility; CPD = crude protein digestibility; NDFD = neutral detergent fiber digestibility; ADFD = acid detergent fiber digestibility; VFA = volatile fatty acid; NH3–N = ammonia-nitrogen; MCP = microbial crude protein; ALP = alkaline phosphatase; ALT = alanine aminotransferase; AST = aspartate aminotransferase; T-AOC = total antioxidant capacity; IgA = immunoglobulin A; IgM = immunoglobulin M; TNF-α = tumor necrosis factor-α; IFN-γ = interferon-γ
Paper: Multi-omics reveal beneficial effects of chrysanthemum stalks on growth performance and immune function in Hu sheep. Wanhao Cai, et al. Anim Nutr. 2025 Dec;23(NA). PMC12657761, F4
Pathway figure: Spearman’s correlation analysis between rumen Prevotella and phenological indicators, differential metabolites in rumen and plasma pathways of Hu sheep in LS and CON groups
